MNXR168212: 16S rRNA (guanine(527)-N(7))-methyltransferase

Reaction: guanosine(527) in 16S rRNA + S-adenosyl-L-methionine = N(7)-methylguanosine(527) in 16S rRNA + S-adenosyl-L-homocysteine
Not balanced or not checked.
EC numbers: 2.1.1.170 (16S rRNA (guanine(527)-N(7))-methyltransferase)

The same reaction in each source database:
- Rhea 42732: guanosine(527) in 16S rRNA + S-adenosyl-L-methionine = N(7)-methylguanosine(527) in 16S rRNA + S-adenosyl-L-homocysteine
